Pathway figure: Sympathetic Nerves and Innate Immune System in the Spleen: Implications of Impairment in HIV-1 and Relevant Models
Paper: Sympathetic Nerves and Innate Immune System in the Spleen: Implications of Impairment in HIV-1 and Relevant Models. Denise L. Bellinger, et al. Cells. 2022 Feb;11(4):673. PMC8870141, F2
Text mining of the figure suggests these Homo sapiens genes: TLR3, PDC, CXCR4, CCR5, IRF3
Text mining of the figure suggests these Mus musculus genes: Tlr3, Pdc, Cxcr4, Ccr5

Caption: The influence of sympathetic nerves in establishing human immunodeficiency virus-1 (HIV-1) infection. (A) HIV-1 can infect cells of the immune system (e.g., plasma dendritic cells (pDC); cytoplasm tan; nucleus, pink) via binding to Toll-like receptors (TLR)3/9, and activate their intracellular signaling pathway that induces the production of Type I interferons (IFNs), particularly IFN-β. HIV-1 infection increases sympathetic nerve activity (SNA) stimulating greater norepinephrine (green circles) transmitter release from sympathetic nerves that activate signal transduction (black box) in splenic plasmacytoid dendritic cells. Norepinephrine (NE) binding to β2-adrenergic receptors (β2-ARs) (gray semicircle) activates its intracellular signaling pathway (black box and arrow) that suppresses (black Xs) IFN-β secretion (red circles). Reduced IFN-β secretion by pDCs diminishes the suppressive effect of IFN-β on HIV-1 replication in HIV-1-infected splenic macrophages (black upward arrow). (B) The modulatory influence of β2-AR activation by NE on the intracellular signal transduction of virally-activated pattern recognition receptors (PRR)-induced stimulation of type I IFNs intracellular signaling pathway is illustrated. During acute HIV-1 infection, increased NE (green circles) ligation of β2-AR stimulates cAMP-induced protein kinase A (PKA) (yellow circle 1), which inhibits the cellular production of type I IFNs and secretion of IFN-β (yellow circle 2) and suppressed type I IFN disinhibits anti-viral replication in the nucleus (red arrow with ), limits antiviral immunity and viral clearance (yellow circle 3), and increases production and cell surface expression CCR5 and CXCR4 (green arrow), receptors used by HIV-1 to infect immune cells. Reduced secretion of IFN-β (black downward arrow) promotes, creates a permissive microenvironment for the HIV-1 infection in secondary immune organs by reducing innate antiviral immunity. During chronic infection in a rodent model of HIV-1 (when infection is well-established), sympathetic innervation of the spleen is lost (in part by chronic inflammation). The destruction of these nerves removes a major neural regulator of cellular and adaptive immunity, which contributes to an increase in the risk of opportunistic infection. Double black lines, plasma membrane PM; IRF-3, interferon regulatory factor 3—a transcription regulator of cellular responses essential for innate immunity; NF-κB, nuclear factor kappa B; C-C chemokine receptor type 5, CCR5; C-X-C chemokine receptor type 4 (CXCR-4).
